MNXR147236: Acyl-CoA:2-acyl-sn-glycero-3-phosphocholine O-acyltransferase

Reaction: Lecithin + CoA = Acyl-CoA + 3-Lysolecithin
Not balanced or not checked.
EC numbers: 2.3.1.62 (2-acylglycerophosphocholine O-acyltransferase)

The same reaction in each source database:
- ModelSEED rxn05969 (Acyl-CoA:2-acyl-sn-glycero-3-phosphocholine O-acyltransferase; R01319): 3-Lysolecithin + Acyl-CoA = CoA + Lecithin
